Glycolysis / Gluconeogenesis in Kluyveromyces marxianus
Subsystem of Kluyveromyces_marxianus-GEM, a genome-scale metabolic model of Kluyveromyces marxianus. It holds 34 reactions and 47 genes.

1. ATP:oxaloacetate carboxy-lyase (transphosphorylating;phosphoenolpyruvate-forming) (r_0005), EC 4.1.1.49
   ATP + oxaloacetate => ADP + CO2 + phosphoenolpyruvate  (cytoplasm)
   Genes: PCK1

2. ATP:pyruvate 2-O-phosphotransferase (r_0003), EC 2.7.1.40
   ADP + H+ + phosphoenolpyruvate => ATP + pyruvate  (cytoplasm)
   Genes: CDC19

3. pyruvate:thiamin diphosphate acetaldehydetransferase (decarboxylating) (r_0001), EC 1.2.4.1, 2.2.1.6, 4.1.1.1
   pyruvate + TDP => 2-(alpha-hydroxyethyl)thiamine diphosphate + CO2 + H+  (cytoplasm)
   Genes: ILV2 or ILV6 or PDC1

4. 2-(alpha-hydroxyethyl)thiamine diphosphate[c]=>acetaldehyde[c]+TDP[c] (r_0018), EC 4.1.1.1
   2-(alpha-hydroxyethyl)thiamine diphosphate + 2 H+ => acetaldehyde + TDP  (cytoplasm)
   Genes: PDC1

5. Acetaldehyde:NAD+ oxidoreductase (r_0007), EC 1.2.1.3, 1.2.1.5
   acetaldehyde + H2O + NAD => acetate + 2 H+ + NADH  (cytoplasm)
   Genes: ALD2 or ALD4 or ALD5 or ALD6 or aldA

6. Acetate:CoA ligase (AMP-forming) (r_0004), EC 6.2.1.1
   acetate + ATP + CoA => acetyl-CoA + AMP + diphosphate  (cytoplasm)
   Genes: ACS1 or ACS2

7. alcohol acetyltransferase (ethanol) (r_0016)
   acetyl-CoA + ethanol => CoA + ethyl acetate  (cytoplasm)
   Genes: ATF1

8. ethyl acetate-hydrolyzing esterase (r_0017)
   ethyl acetate + H2O => acetate + ethanol + H+  (cytoplasm)
   Genes: IAH1

9. alcohol dehydrogenase (ethanol to acetaldehyde) (r_0015), EC 1.1.1.1, 1.1.1.71
   ethanol + NAD => acetaldehyde + H+ + NADH  (cytoplasm)
   Genes: ADH2

10. Acetaldehyde:NADP+ oxidoreductase (r_0009), EC 1.2.1.4, 1.2.1.5
   acetaldehyde + H2O + NADP(+) => acetate + 2 H+ + NADPH  (cytoplasm)
   Genes: ALD2 or ALD4 or ALD5 or ALD6 or aldA

11. Ethanol:NADP+ oxidoreductase (r_0011), EC 1.1.1.2, 1.1.1.71
   acetaldehyde + H+ + NADPH => ethanol + NADP(+)  (cytoplasm)
   Genes: ADH1 or ADH2 or ADH3 or ADH4 or ADH6 or GRE2

12. ethanol:NAD+ oxidoreductase (r_0013), EC 1.1.1.1, 1.1.1.71
   acetaldehyde + H+ + NADH => ethanol + NAD  (cytoplasm)
   Genes: ADH1 or ADH2 or ADH3 or ADH4 or ADH4a or SFA1 or adh

13. 2-phospho-D-glycerate hydro-lyase (phosphoenolpyruvate-forming) (r_0006), EC 4.2.1.11
   2-phospho-D-glyceric acid <=> H2O + phosphoenolpyruvate  (cytoplasm)
   Genes: ENO1

14. Acetaldehyde:NAD+ oxidoreductase (r_0008), EC 1.2.1.3, 1.2.1.5
   acetaldehyde + H2O + NAD => acetate + 2 H+ + NADH  (mitochondrion)
   Genes: ALD2 or ALD4 or ALD5 or ALD6 or aldA

15. Ethanol:NADP+ oxidoreductase (r_0012), EC 1.1.1.2, 1.1.1.71
   acetaldehyde + H+ + NADPH => ethanol + NADP(+)  (mitochondrion)
   Genes: ADH1 or ADH2 or ADH3 or ADH4 or ADH6 or GRE2

16. Acetaldehyde:NADP+ oxidoreductase (r_0010), EC 1.2.1.4, 1.2.1.5
   acetaldehyde + H2O + NADP(+) => acetate + 2 H+ + NADPH  (mitochondrion)
   Genes: ALD2 or ALD4 or ALD5 or ALD6 or aldA

17. ethanol:NAD+ oxidoreductase (r_0014), EC 1.1.1.1, 1.1.1.71
   acetaldehyde + H+ + NADH => ethanol + NAD  (mitochondrion)
   Genes: ADH1 or ADH2 or ADH3 or ADH4 or ADH4a or SFA1 or adh

18. alpha-D-Glucose 1-phosphate 1,6-phosphomutase (r_0019), EC 5.4.2.2, 5.4.2.5
   D-glucose 1-phosphate => alpha-D-glucose 6-phosphate  (cytoplasm)
   Genes: PGM3

19. alpha-D-Glucose 6-phosphate ketol-isomerase (r_0029), EC 5.1.3.15, 5.3.1.9
   alpha-D-glucose 6-phosphate <=> beta-D-glucose 6-phosphate  (cytoplasm)
   Genes: KLMA_30562 or PGI1

20. alpha-D-Glucose 6-phosphate ketol-isomerase (r_0030), EC 5.3.1.9
   alpha-D-glucose 6-phosphate <=> beta-D-fructose 6-phosphate  (cytoplasm)
   Genes: PGI1

21. ATP:D-fructose-6-phosphate 1-phosphotransferase (r_0032), EC 2.7.1.11
   ATP + beta-D-fructose 6-phosphate => ADP + beta-D-fructose 1,6-bisphosphate + H+  (cytoplasm)
   Genes: PFK2 and PFK1

22. beta-D-fructose-1,6-bisphosphate D-glyceraldehyde-3-phosphate-lyase (glycerone-phosphate-forming) (r_0022), EC 4.1.2.13
   beta-D-fructose 1,6-bisphosphate <=> D-glyceraldehyde 3-phosphate + dihydroxyacetone phosphate  (cytoplasm)
   Genes: FBA1

23. D-glyceraldehyde-3-phosphate aldose-ketose-isomerase (r_0020), EC 5.3.1.1
   D-glyceraldehyde 3-phosphate <=> dihydroxyacetone phosphate  (cytoplasm)
   Genes: TPI1

24. D-glyceraldehyde-3-phosphate:NAD+ oxidoreductase (phosphorylating) (r_0021), EC 1.2.1.12, 1.2.1.59
   D-glyceraldehyde 3-phosphate + NAD + phosphate <=> 1,3-bisphospho-D-glycerate + H+ + NADH  (cytoplasm)
   Genes: TDH1 or TDH2 or TDH3

25. ATP:3-phospho-D-glycerate 1-phosphotransferase (r_0023), EC 2.7.2.3
   3-phosphoglycerate + ATP <=> 1,3-bisphospho-D-glycerate + ADP  (cytoplasm)
   Genes: PGK

26. beta-D-Fructose 1,6-bisphosphate 1-phosphohydrolase (r_0033), EC 3.1.3.11
   beta-D-fructose 1,6-bisphosphate + H2O => beta-D-fructose 6-phosphate + phosphate  (cytoplasm)
   Genes: FBP1

27. 2-Phospho-D-glycerate 2,3-phosphomutase (r_0024), EC 5.4.2.1
   2-phospho-D-glyceric acid <=> 3-phosphoglycerate  (cytoplasm)
   Genes: DET1 or GPM1 or GPM2 or KLMA_10305

28. D-Glucose 1-epimerase (r_0026), EC 5.1.3.3
   alpha-D-glucose <=> beta-D-glucose  (cytoplasm)
   Genes: GAL10

29. ATP:beta-D-glucose 6-phosphotransferase (r_0025), EC 2.7.1.1, 2.7.1.2
   ATP + beta-D-glucose => ADP + beta-D-glucose 6-phosphate + H+  (cytoplasm)
   Genes: GLK1

30. ATP:alpha-D-glucose 6-phosphotransferase (r_0027), EC 2.7.1.1, 2.7.1.2
   alpha-D-glucose + ATP => ADP + alpha-D-glucose 6-phosphate + H+  (cytoplasm)
   Genes: HXK1

31. acetyl-CoA:enzyme N6-(dihydrolipoyl)lysine S-acetyltransferase (r_0028), EC 2.3.1.12
   acetyl-CoA + enzyme N6-(dihydrolipoyl)lysine <=> [dihydrolipoyllysine-residue acetyltransferase] S-acetyldihydrolipoyllysine + CoA  (mitochondrion)
   Genes: LAT1

32. enzyme N6-(dihydrolipoyl)lysine:NAD+ oxidoreductase (r_0034), EC 1.8.1.4
   enzyme N6-(dihydrolipoyl)lysine + NAD <=> enzyme N6-(lipoyl)lysine + H+ + NADH  (mitochondrion)
   Genes: LPD1

33. 2-(alpha-hydroxyethyl)thiamine diphosphate[m]+enzyme N6-(lipoyl)lysine[m]=>[dihydrolipoyllysine-residue acetyltransferase] S-acetyldihydrolipoyllysine[m]+TDP[m] (r_0031), EC 1.2.4.1
   2-(alpha-hydroxyethyl)thiamine diphosphate + enzyme N6-(lipoyl)lysine + 2 H+ => [dihydrolipoyllysine-residue acetyltransferase] S-acetyldihydrolipoyllysine + TDP  (mitochondrion)
   Genes: PDB1 and PDA1

34. pyruvate:thiamin diphosphate acetaldehydetransferase (decarboxylating) (r_0002), EC 1.2.4.1, 2.2.1.6, 4.1.1.1
   pyruvate + TDP => 2-(alpha-hydroxyethyl)thiamine diphosphate + CO2 + H+  (mitochondrion)
   Genes: PDB1 and PDA1